Shigella boydii serotype 6 O antigen biosynthesis (MetaCyc pathway; reactions matched in BKMS-react)

1. UDP-N-acetyl-alpha-D-glucosamine + ditrans,octacis-undecaprenyl phosphate = UMP + N-acetyl-alpha-D-glucosaminyl-diphospho-ditrans,octacis-undecaprenol
   enzyme: UDP-N-acetylglucosamine-undecaprenyl-phosphate N-acetylglucosaminephosphotransferase (EC 2.7.8.33) [Escherichia coli K-12 wecA; Bacillus subtilis subsp. subtilis str. 168 tagO]
   note: natural substrates
   ids: KEGG R08856; MetaCyc GLCNACPTRANS-RXN; BRENDA BR49478
2. GDP-alpha-D-mannose + alpha-D-GalNAc-PP-Und = GDP + alpha-D-Man-(1rarr3)-alpha-D-GalNAc-PP-Und + H+
   enzyme:  (EC 2.4.1)
   note: natural substrates
   ids: MetaCyc RXN-22166
3. GDP-alpha-D-mannose + alpha-D-Man-(1rarr3)-alpha-D-GalNAc-PP-Und = GDP + alpha-D-Man-(1rarr2)-alpha-D-Man-(1rarr3)-alpha-D-GalNAc-PP-Und + H+
   enzyme:  (EC 2.4.1)
   note: natural substrates
   ids: MetaCyc RXN-22167
4. UDP-alpha-D-galactose + alpha-D-Man-(1rarr2)-alpha-D-Man-(1rarr3)-alpha-D-GalNAc-PP-Und = alpha-D-Gal-(1rarr6)-alpha-D-Man-(1rarr2)-alpha-D-Man-(1rarr3)-alpha-D-GalNAc-PP-Und + UDP + H+
   enzyme:  (EC 2.4.1)
   note: natural substrates
   ids: MetaCyc RXN-22168
5. UDP-alpha-D-glucuronate + alpha-D-Gal-(1rarr6)-alpha-D-Man-(1rarr2)-alpha-D-Man-(1rarr3)-alpha-D-GalNAc-PP-Und = UDP + beta-D-GlcA-(1rarr4)-alpha-D-Gal-(1rarr6)-alpha-D-Man-(1rarr2)-alpha-D-Man-(1rarr3)-alpha-D-GalNAc-PP-Und + H+
   enzyme:  (EC 2.4.1)
   note: natural substrates
   ids: MetaCyc RXN-22169
6. N-acetyl-alpha-D-glucosaminyl-diphospho-ditrans,octacis-undecaprenol = N-acetyl-alpha-D-galactosaminyl-diphospho-ditrans,octacis-undecaprenol
   enzyme: N-acetyl-alpha-D-glucosaminyl-diphospho-ditrans,octacis-undecaprenol 4-epimerase (EC 5.1.3.26)
   note: natural substrates
   ids: MetaCyc RXN-14572; BRENDA BR50723
7. beta-D-GlcA-(1rarr4)-alpha-D-Gal-(1rarr6)-alpha-D-Man-(1rarr2)-alpha-D-Man-(1rarr3)-alpha-D-GalNAc-PP-Und + H+ = beta-D-GlcA-(1rarr4)-alpha-D-Gal-(1rarr6)-alpha-D-Man-(1rarr2)-alpha-D-Man-(1rarr3)-alpha-D-GalNAc-PP-Und + H+
   enzyme: no enzyme assigned
   note: natural substrates
   ids: MetaCyc RXN-22170
8. beta-D-GlcA-(1rarr4)-alpha-D-Gal-(1rarr6)-alpha-D-Man-(1rarr2)-alpha-D-Man-(1rarr3)-alpha-D-GalNAc-PP-Und = Shigella boydii serotype 6 O antigen + di-trans,octa-cis-undecaprenyl diphosphate + H+
   enzyme:  (EC 2.4.99)
   note: natural substrates, protein
   ids: MetaCyc RXN-22171
Gene names in square brackets are Swiss-Prot proteins with that EC number.